# The Signaling Adaptor Protein KARAP/DAP12/TYROBP (SAP-KDT) Family (TC 8.A.128)

Transporter Classification Database family. Class 8: Accessory Factors Involved in Transport; subclass 8.A: Auxiliary transport proteins. 54 transport systems.

8.A.128.1.1  Signal adaptor protein and TYRO protein tyrosine kinase-binding protein, KARAP/DAP12/TYROBP, of 113 aas and 2 N-terminal TMSs. It is an adapter protein which non-covalently associates with activating receptors found on the surface of a variety of immune cells to mediate signaling and cell activation following ligand binding by the receptors (Dietrich et al. 2000). See family description and UniProt (O43914) for more information. Human NKG2F can associate with DAP12 (Kim et al. 2004).
Example: KARAP of Homo sapiens
Protein: TYROBP (O43914) - TYRO protein tyrosine kinase-binding protein - Homo sapiens (Human) - 1 TMS - Cell membrane / Single-pass type I membrane protein
Structures: 2L34, 2L35, 4WO1, 4WOL

8.A.128.1.2  DAP10 precursor of 81 aas and 1 TMS.
Example: DAP10 of Ictalurus punctatus (channel catfish)
Protein: NP_001187144.1 - DAP10 precursor - Ictalurus punctatus - 1 TMS

8.A.128.1.3  Uncharacterized protein of 159 aas and 1 TMS
Example: UP of Marmota monax (woodchuck)
Protein: VTJ51478.1 - Hypothetical predicted protein - Marmota monax - 1 TMS

8.A.128.1.4  Uncharacterized protein of 589 aas and 1 C-terminal TMS. Only the C-terminal residues show sequence similarity with TYROBP.
Example: UP of Chiloscyllium punctatum (brownbanded bambooshark)
Protein: GCC37783.1 - hypothetical protein chiPu_0016290 - Chiloscyllium punctatum - 1 TMS

8.A.128.1.5  T-cell surface glycoprotein CD3 delta chain of174 aas and 2 TM
Example: CD3 of Mesitornis unicolor (brown roatelo)
Protein: XP_010190819.1 - PREDICTED: T-cell surface glycoprotein CD3 delta chain - Mesitornis unicolor - 2 TMS

8.A.128.1.6  T-cell surface glycoprotein CD3 gamma chain-like isoform X1 of 183 aas and 2 TMSs, one N-terminal and one near the C-terminus.
Example: CD3 of Paralichthys olivaceus (Japanese flounder)
Protein: XP_019950531.1 - PREDICTED: T-cell surface glycoprotein CD3 gamma chain-like isoform X1 - Paralichthys olivaceus - 1 TMS

8.A.128.1.7  Receptor-type tyrosine-protein phosphatase H of 788 aas and 2 closely spaced TMSs near the middle of the protein.
Example: PPH of Propithecus coquereli (Coquerel's sifaka)
Protein: XP_012498450.1 - PREDICTED: receptor-type tyrosine-protein phosphatase H - Propithecus coquereli - 2 TMS

8.A.128.1.8  Uncharacterized protein of 104 aas and 2 N-terminal TMSs
Example: UP of Takifugu bimaculatus
Protein: TNN02452.1 - hypothetical protein fugu_009939 - Takifugu bimaculatus - 2 TMS

8.A.128.1.9  Uncharacterized protein of 118 aas and 2 N-terminal TMSs
Example: UP of Cyprinus carpio (common carp)
Protein: KTG38263.1 - hypothetical protein cypCar_00045750 - Cyprinus carpio - 1 TMS

8.A.128.1.10  T-cell surface glycoprotein CD3, epsilon chain, CD3e, of 207 aas and 1 TMS.
Example: CD3e of Homo sapiens
Protein: CD3E (P07766) - T-cell surface glycoprotein CD3 epsilon chain - Homo sapiens (Human) - 1 TMS - Cell membrane / Single-pass type I membrane protein
Structures: 1A81, 1SY6, 1XIW, 2ROL, 5QU2, 6JXR

8.A.128.1.11  Receptor-type tyrosine-protein phosphatase C, PTPRC, LCA or CD45, of 1306 aas and 2 TMSs, one N-terminal and one centrally located. It is a tyrosine-protein phosphatase required for T-cell activation through the antigen receptor (Charbonneau et al. 1988). It acts as a positive regulator of T-cell coactivation upon binding to DPP4. The first PTPase domain has enzymatic activity, while the second one seems to affect the substrate specificity of the first one (Wu et al. 2002). A prominent CD45 feature is alternative splicing of exons encoding the N-terminus, resulting in the generation of several isoforms (Kountikov et al. 2004). The C-terminal half of the protein has two 300 aa repeats, homologous to a 300 aa segment in the protein with TC# 8.A.128.1.7 (residues 450 to 750).
Example: CD45 of Homo sapiens
Protein: PTPRC (P08575) - Receptor-type tyrosine-protein phosphatase C - Homo sapiens (Human) - 2 TMS - Cell membrane / Single-pass type I membrane protein
Structures: 1YGR, 1YGU, 5FMV, 5FN6, 5FN7

8.A.128.1.12  Phogrin, a receptor-type tyrosine-protein phosphatase N2, PTPRN2, of 1015 aas and 2 - 4 TMSs. It plays a role in vesicle-mediated secretory processes (Sengelaub et al. 2016).
Example: Phogrin of Homo sapiens
Protein: PTPRN2 (Q92932) - Receptor-type tyrosine-protein phosphatase N2 - Homo sapiens (Human) - 1 TMS - Cytoplasmic vesicle
Structures: 2QEP, 4HTI, 4HTJ

8.A.128.1.13  Tyrosine-protein phosphatase non-receptor type 2, PTPT or PTPN2 of 415 aas and 1 C-terminal TMS. It protects intestinal barrier function by restricting epithelial tight junction remodeling (Marchelletta et al. 2021). It plays also an important role in glucose homeostasis.
Example: PTPN2 of Homo saiens
Protein: PTPN2 (P17706) - Tyrosine-protein phosphatase non-receptor type 2 - Homo sapiens (Human) - 2 TMS - Nucleus

8.A.128.2.1  Periaxin of 262 aas and 2 N-terminal TM
Example: Periaxin of Toxocara canis (dog roundworm)
Protein: KHN87615.1 - Periaxin - Toxocara canis - 1 TMS

8.A.128.2.2  Uncharacterized protein of 1516 aas and 1 N-terminal TMS, the region of homology with TC# 8.A.128.2.1.
Example: UP of Spodoptera litura
Protein: XP_022828769.1 - uncharacterized protein LOC111358099 isoform X1 - Spodoptera litura - 1 TMS

8.A.128.2.3  Periaxin isoform X1 of 1365 aas and 1 N-terminal TMS, the region of homology with TC# 8.A.128.2.1.
Example: Periaxin of Mus musculus
Protein: XP_006539729.1 - periaxin isoform X1 - Mus musculus

8.A.128.2.4  Uncharacterized protein of 679 aas and 1 N-terminal TMS.
Example: UP of Leucothrix mucor
Protein: WP_022952739.1 - hypothetical protein - Leucothrix mucor - 1 TMS

8.A.128.3.1  Uncharacterized protein of 550 aas and 1 TMS towards the C-terminus, and possibly 1 - 3 TMSs at the N-terminus.
Example: UP of Pyricularia oryzae
Protein: XP_003718470.1 - uncharacterized protein MGG_00575 - Pyricularia oryzae 70-15 - 1 TMS

8.A.128.3.2  Uncharacterized protein of 256 aas and 1 or 2 TMSs.
Example: UP of Coprinopsis marcescibilis
Protein: TFK28297.1 - hypothetical protein FA15DRAFT_76137 - Coprinopsis marcescibilis - 2 TMS

8.A.128.3.3  Uncharacterized protein of 269 aas and 1 TMS
Example: ophioglossoides CBS 100239) [UP of Tolypocladium ophioglossoides CBS 100239 (Elaphocordyceps]
Protein: KND94979.1 - hypothetical protein TOPH_00190 - Tolypocladium ophioglossoides CBS 100239 - 1 TMS

8.A.128.3.4  Uncharacterized protein of 594 aas and 1 - 2 TMSs.
Example: UP of Exophiala aquamarina
Protein: XP_013256913.1 - hypothetical protein A1O9_09489 - Exophiala aquamarina CBS 119918 - 3 TMS

8.A.128.3.5  Uncharacterized protein of 237 aas and 1 TMS
Example: UP of Lizonia empirigonia
Protein: KAF1365453.1 - hypothetical protein EJ07DRAFT_150950 - Lizonia empirigonia - 1 TMS

8.A.128.3.6  Uncharacterized protein of 266 aas and 1 TMS
Example: UP of Epicoccum nigrum
Protein: OSS48567.1 - hypothetical protein B5807_07110 - Epicoccum nigrum - 1 TMS

8.A.128.3.7  Uncharacterized protein of 883 aas and 1 TMS
Example: UP of Crucibulum laeve
Protein: TFK38775.1 - hypothetical protein BDQ12DRAFT_651125 - Crucibulum laeve - 1 TMS

8.A.128.3.8  Uncharacterized protein of 276 aas and 1 TMS at aas 160 - 180.
Example: UP of Setomelanomma holmii
Protein: KAF2024910.1 - hypothetical protein EK21DRAFT_77706 - Setomelanomma holmii - 1 TMS

8.A.128.3.9  Uncharacterized protein of 317 aas and 1 TMS
Example: UP of Trematosphaeria pertusa
Protein: KAF2252088.1 - hypothetical protein BU26DRAFT_561860 - Trematosphaeria pertusa - 1 TMS

8.A.128.3.10  Uncharacterized protein of 356 aas and 1 TMS
Example: UP of Fomitiporia mediterranea
Protein: XP_007270553.1 - uncharacterized protein FOMMEDRAFT_136591 - Fomitiporia mediterranea MF3/22 - 1 TMS

8.A.128.3.11  Uncharacterized protein of 404 aas and 1 TMS
Example: UP of Alternaria alternata
Protein: RYN65545.1 - hypothetical protein AA0117_g12130 - Alternaria alternata - 1 TMS

8.A.128.4.1  Uncharacterized protein of 240 aas and 1 TMS
Example: UP of Tenacibaculum sp.
Protein: WP_101043115.1 - hypothetical protein - Tenacibaculum sp. Bg11-29 - 1 TMS

8.A.128.4.2  Uncharacterized protein of s189 aas and 1 N-terminal TMS
Example: UP of Thiothrix caldifontis
Protein: WP_139282132.1 - hypothetical protein - Thiothrix caldifontis - 1 TMS

8.A.128.4.3  Uncharacterized protein of 275 aas and 1 N-terminal TMS
Example: UP of Candidatus Bathyarchaeota archaeon (marine sediment metagenome)
Protein: TFH17792.1 - hypothetical protein E4H04_04410 - Candidatus Bathyarchaeota archaeon - 1 TMS

8.A.128.4.4  Uncharacterized protein of 242 aas and 3 TMSs in a 2 (N-terminal) + 1 (near the c-terminus) TMS arrangement.
Example: UP of Candidatus Thermofonsia Clade 2 bacterium (hot springs metagenome)
Protein: PJF23429.1 - hypothetical protein CUN56_01035 - Candidatus Thermofonsia Clade 2 bacterium - 2 TMS

8.A.128.4.5  Uncharacterized protein of 221 aas and 1 TMS
Example: UP of Rudanella lutea
Protein: WP_019987066.1 - hypothetical protein - Rudanella lutea - 1 TMS

8.A.128.5.1  Uncharacterized protein of 300 aas and 1 TMS
Example: UP of Amniculicola lignicola
Protein: KAF2006806.1 - hypothetical protein P154DRAFT_569511 - Amniculicola lignicola CBS 123094 - 1 TMS

8.A.128.5.2  Uncharacterized protein of 326 aas and 2 TMSs, N-terminal and towards the C-terminus.
Example: UP of Tuber borchii (whitish truffle)
Protein: PUU76581.1 - hypothetical protein B9Z19DRAFT_245036 - Tuber borchii - 1 TMS

8.A.128.5.3  Uncharacterized protein of 314 aas and 2 TMSs. This protein shows sequence similarity not only with other members of 8.A.128.5, but also 8.A.128.1 and 8.A.23.1.
Example: UP of Rhizopus microsporus
Protein: CEG78440.1 - hypothetical protein RMATCC62417_13048 - Rhizopus microsporus - 2 TMS

8.A.128.5.4  Uncharacterized protein of 271 aas and 1 TMS
Example: UP of Colletotrichum chlorophyti
Protein: OLN83746.1 - hypothetical protein CCHL11_08711 - Colletotrichum chlorophyti - 1 TMS

8.A.128.5.5  Uncharacterized protein of 534 aas and 1 TMS
Example: UP of Dothistroma septosporum
Protein: EME40364.1 - hypothetical protein DOTSEDRAFT_74983 - Dothistroma septosporum NZE10 - 1 TMS

8.A.128.5.6  Uncharacterized protein of 372 aas and 2 TMSs
Example: UP of Viridothelium virens
Protein: KAF2236938.1 - hypothetical protein EV356DRAFT_39382 - Viridothelium virens - 2 TMS

8.A.128.5.7  Uncharacterized protein of 439 aas and 1 TMS
Example: UP of Aaosphaeria arxii
Protein: KAF2017422.1 - hypothetical protein BU24DRAFT_490592 - Aaosphaeria arxii CBS 175.79 - 1 TMS

8.A.128.5.8  Uncharacterized protein of 323 aas and 1 TMS
Example: UP of Bipolaris oryzae
Protein: XP_007689658.1 - hypothetical protein COCMIDRAFT_99801 - Bipolaris oryzae ATCC 44560 - 1 TMS

8.A.128.6.1  Uncharacterized protein of 92 aas and 1 TMS
Example: UP of Enterobacter cloacae complex
Protein: WP_058691507.1 - MULTISPECIES: hypothetical protein - Enterobacter cloacae complex - 1 TMS

8.A.128.6.2  Uncharacterized protein of 89 aas and 1 TMS.
Example: UP of Cronobacter malonaticus
Protein: WP_105626591.1 - hypothetical protein - Cronobacter malonaticus - 1 TMS

8.A.128.6.3  Uncharacterized protein of 77 aas and 1 TMS
Example: UP of Candidatus Sodalis pierantonius
Protein: WP_038468324.1 - hypothetical protein - Candidatus Sodalis pierantonius

8.A.128.6.4  Uncharacterized protein of 84 aas and 1 TMS
Example: UP of Ensifer adhaerens (Sinorhizobium morelense = Ensifer morelensis)
Protein: WP_110818939.1 - hypothetical protein - Ensifer adhaerens - 1 TMS

8.A.128.6.5  Uncharacterized protein of 94 aas and 1 TMS
Example: UP of Kalamiella piersonii
Protein: WP_120454347.1 - hypothetical protein - Kalamiella piersonii - 1 TMS

8.A.128.7.1  T-cell surface glycoprotein CD3 zeta chain, CD247, of 164 aas and 1 TMS. Plays important roles in intrathymic T-cell differentiation and activity-dependent synapse formation of retinal ganglion cells in both the retina and dorsal lateral geniculate nucleus. It is phosphorylated by the ZAP70 protein kinase (Dong et al. 2017).
Protein: CD247 (P20963) - T-cell surface glycoprotein CD3 zeta chain - Homo sapiens (Human)
Structures: 1TCE, 1YGR, 2HAC, 2OQ1, 3IK5, 3IOZ, 4XZ1, 6JXR

8.A.128.7.2  High affinity immunoglobulin epsilon receptor subunit gamma of 91 aas and 1 TM
Example: Receptor of Terrapene carolina triunguis (Three-toed box turtle)
Protein: XP_024059943.1 - high affinity immunoglobulin epsilon receptor subunit gamma - Terrapene carolina triunguis - 1 TMS

8.A.128.7.3  T-cell surface glycoprotein CD3 zeta chain-like isoform X1 of 156 aas and 1 TMS
Example: CD3 of Esox lucius (northern pike)
Protein: XP_010878792.1 - T-cell surface glycoprotein CD3 zeta chain-like isoform X1 - Esox lucius - 1 TMS

8.A.128.7.4  Uncharacterized protein of 187 aas and 2 TMSs
Example: UP of Perca fluviatilis (European perch)
Protein: KAF1382706.1 - hypothetical protein PFLUV_G00146540 - Perca fluviatilis - 2 TMS

8.A.128.7.5  Uncharacterized protein of 138 aas and 1 TMS
Example: UP of Danionella translucida
Protein: TRY94136.1 - hypothetical protein DNTS_031637, partial - Danionella translucida - 1 TMS

8.A.128.7.6  Uncharacterized protein of 114 aas and 1 TMS
Example: UP of Planctomycetes bacterium
Protein: WP_146515076.1 - hypothetical protein - Planctomycetes bacterium Pla22 - 1 TMS

8.A.128.7.7  Uncharacterized protein of 132 aas and 1 TMS
Example: UP of Oryzias javanicus (javanese ricefish)
Protein: RVE61065.1 - hypothetical protein OJAV_G00166880 - Oryzias javanicus - 1 TMS

8.A.128.8.1  Podoplanin, APDPN, of 162 aas with one C-terminal TMS (Berger et al. 2023). It does not function as a water channel or as a regulator of aquaporin-type water channels, and does not have any effect on folic acid or amino acid transport (Ma et al. 1998).
Example: Podoplanin of Homo sapiens
Protein: PDPN (Q86YL7) - Podoplanin - Homo sapiens (Human) - 1 TMS - Cytoplasm